Organism: Mus musculus
Source: CellChatDB v2

Ligand -> receptor pairs (+ joins subunits):
LTC4 (made or released through Alox5ap+Alox5+Ltc4s+Akr1c6+Akr1c18) -> Cysltr1 (non-protein signaling; PMID 33753496)
LTD4 (made or released through Ggt1+Ggt5) -> Cysltr1 (non-protein signaling; PMID 33753496)
LTE4 (made or released through Dpep1) -> Cysltr1 (non-protein signaling; PMID 33753496)
LTE4 (made or released through Dpep2) -> Cysltr1 (non-protein signaling; PMID 33753496)
LTE4 (made or released through Dpep3) -> Cysltr1 (non-protein signaling; PMID 33753496)
LTC4 (made or released through Alox5ap+Alox5+Ltc4s+Akr1c6+Akr1c18) -> Cysltr2 (non-protein signaling; PMID 33753496)
LTD4 (made or released through Ggt1+Ggt5) -> Cysltr2 (non-protein signaling; PMID 33753496)
LTE4 (made or released through Dpep1) -> Cysltr2 (non-protein signaling; PMID 33753496)
LTE4 (made or released through Dpep2) -> Cysltr2 (non-protein signaling; PMID 33753496)
LTE4 (made or released through Dpep3) -> Cysltr2 (non-protein signaling; PMID 33753496)
LTB4 (made or released through Lta4h) -> Ltb4r1 (non-protein signaling; PMID 33753496)
LTB4 (made or released through Lta4h) -> Ltb4r2 (non-protein signaling; PMID 33753496)

Ligand-side genes: Akr1c18 (Aldo-keto reductase family 1 member C18); Akr1c6 (Estradiol 17 beta-dehydrogenase 5); Alox5 (Polyunsaturated fatty acid 5-lipoxygenase); Alox5ap (Arachidonate 5-lipoxygenase-activating protein); Dpep1 (Dipeptidase 1); Dpep2 (Dipeptidase 2); Dpep3 (Dipeptidase 3); Ggt1 (Glutathione hydrolase 1 proenzyme); Ggt5 (Glutathione hydrolase 5 proenzyme); Lta4h (Leukotriene A-4 hydrolase); Ltc4s (Leukotriene C4 synthase)
Receptor genes: Cysltr1 (Cysteinyl leukotriene receptor 1); Cysltr2 (Cysteinyl leukotriene receptor 2); Ltb4r1; Ltb4r2 (Leukotriene B4 receptor 2)

Signalling family: CysLTs signalling